Inhibition, NADH-ubiquinone oxidoreductase  (complex I) leads to Oxidative phosphorylation, decreased
Key event relationship 1809, AOP-Wiki
Upstream event: Inhibition, NADH-ubiquinone oxidoreductase  (complex I)
Downstream event: Oxidative phosphorylation, decreased

Part of:
- Inhibition of complex I of the electron transport chain leading to chemical induced Fanconi syndrome (AOP 276)

Description:
Inhibition of complex I activity leads to a drop in the electrochemical gradient across the inner mitochondrial membrane (mitochondrial membrane potential Δψm + proton gradient ΔpHm). This results in a decreased activity of ATP synthase and subsequent reduced levels of intracellular ATP.

Biological plausibility:
Complex I contributes one-third of the proton gradient needed for the activity of ATP synthase. Complexes II and III can function without complex I being active. However, Complex I inhibition also often causes an increase in reactive oxygen species, which can fragilize the electron transport chain and the mitochondrion in general (Lambert & Brand, 2004). Depending on the severity of complex I inhibition and its consequences, the ETC can be partially or totally blocked.

Empirical evidence:
Complex I inhibitors such as rotenone and fenpyroximate have been shown to alter mitochondrial morphology and cause a concentration-dependent decrease in intracellular ATP levels in SH-SY5Y cells (Chen et al., 2017)

References:
Chen, T., Tan, J., Wan, Z., Zou, Y., Afewerky, H. K., Zhang, Z., & Zhang, T. (2017). Effects of Commonly Used Pesticides in China on the Mitochondria and Ubiquitin-Proteasome System in Parkinson’s Disease. International Journal of Molecular Sciences, 18(12), 2507. https://doi.org/10.3390/ijms18122507
Lambert, A. J., & Brand, M. D. (2004). Inhibitors of the Quinone-binding Site Allow Rapid Superoxide Production from Mitochondrial NADH:Ubiquinone Oxidoreductase (Complex I). Journal of Biological Chemistry, 279(38), 39414–39420. https://doi.org/10.1074/jbc.M406576200